HSPA1L: pathway-derived functional interactions
Reactome functional interaction network. Organism: Homo sapiens.

- HSPA1L inhibits (-) [inhibition] GPR37, PRKN, SNCA, STUB1.
- HSPA1L is functionally linked, without direction, to [same reaction] SNCB, TOR2A.